Organism: Chloroflexus aurantiacus (strain ATCC 29366 / DSM 635 / J-10-fl)

Sub-pathway: alpha-ribazole from 5,6-dimethylbenzimidazole
Step 1 of 2: Nicotinate-nucleotide--dimethylbenzimidazole phosphoribosyltransferase, gene cobT (Caur_2578), UniProt A9WIQ7, EC 2.4.2.21
  5,6-dimethylbenzimidazole + nicotinate beta-D-ribonucleotide = alpha-ribazole 5'-phosphate + nicotinate + H(+) [RHEA:11196]
  Function: Catalyzes the synthesis of alpha-ribazole-5'-phosphate from nicotinate mononucleotide (NAMN) and 5,6-dimethylbenzimidazole (DMB).
  Evidence for the pathway: by sequence model

Pathway: alpha-ribazole biosynthesis (nucleoside biosynthesis) in Chloroflexus aurantiacus (strain ATCC 29366 / DSM 635 / J-10-fl).
